Organism: Mus musculus

Ligands in cell-cell communication lists:
A0A0G2JEU2: listed by OmniPath ligrecextra; inhibition
A6H5Z6: listed by OmniPath ligrecextra; inhibition
Grem1 (Gremlin-1): listed by OmniPath ligrecextra; inhibition
Grem2 (Gremlin-2): listed by OmniPath ligrecextra; inhibition
Lefty1 (Left-right determination factor 1): listed by OmniPath ligrecextra; inhibition
Lefty2 (Left-right determination factor 2): listed by OmniPath ligrecextra; inhibition
Nbl1 (Neuroblastoma suppressor of tumorigenicity 1): listed by OmniPath ligrecextra; inhibition
Nog (Noggin): listed by OmniPath ligrecextra; inhibition

Receptor: Bmp6
Protein name: Bone morphogenetic protein 6